Organism: Homo sapiens
Source: CORUM
Cell line: HEK293T cells
Purification: anti tag coimmunoprecipitation
Reference: PMID 14519844

Subunits (3):
- VPS36 (vacuolar protein sorting 36 homolog): Vacuolar protein-sorting-associated protein 36
- SNF8 (SNF8 subunit of ESCRT-II): Vacuolar-sorting protein SNF8
- VPS25 (vacuolar protein sorting 25 homolog): Vacuolar protein-sorting-associated protein 25

Complex: ESCRT-II complex
The ESCRT-II complex is required for multivesicular bodies (MVBs) formation and sorting of endosomal cargo proteins into MVBs. The MVB pathway mediates delivery of transmembrane proteins into the lumen of the lysosome for degradation. The ESCRT-II complex is probably involved in the recruitment of the ESCRT-III complex.
Functions: cytoplasm; protein targeting; intracellular protein transport; protein transport; vesicle-mediated transport
